EC 1.3.1.46: biochanin-A reductase (BRENDA)
Synonyms: reductase, biochanin A
KEGG pathways: Isoflavonoid biosynthesis

Protein in Fusarium solani-melongenae: studied in [Schlieper 1990, Schlieper 1987]
Natural substrates and products in Fusarium solani-melongenae: 6,7-dihydroxy-4'-methoxyisoflavone + NADPH + H+ -> (3S)-2-dihydrobiochanin A + NADP+ [Schlieper 1990]; 6,7-dihydroxy-4'-methoxyisoflavone + NADPH + H+ -> (3S)-2-dihydrobiochanin A + NADP+ (trivial name biochanin A) [Schlieper 1987]
Substrates and products in Fusarium solani-melongenae: 6,7-dihydroxy-4'-methoxyisoflavone + NADPH + H+ -> (3S)-2-dihydrobiochanin A + NADP+ (trivial name biochanin A; product: incorporation of pro-R hydrogen from NADPH, i.e. A-specific) [Schlieper 1990]; 5,7,3'-trihydroxy-4'-methoxyisoflavone + NADPH + H+ -> 2-dihydropratensein + NADP+ (trivial name pratensein, 78% of activity with biochanin A) [Schlieper 1987]; 5,7,3'-trihydroxyisoflavone + NADPH + H+ -> 2-dihydrogenistein + NADP+ (trivial name genistein, 44% of activity with biochanin A) [Schlieper 1987]; 6,7-dihydroxy-4'-methoxyisoflavone + NADPH + H+ -> (3S)-2-dihydrobiochanin A + NADP+ (highly specific for 5,7-hydroxy group and some specificity for 4'-substituent of isoflavones, no reaction with flavones, chalcones, 5-deoxyisoflavones; product: hydrated at 2 position or ring A of isoflavone) [Schlieper 1987]; 6,7-dihydroxy-4'-methoxyisoflavone + NADPH + H+ -> (3S)-2-dihydrobiochanin A + NADP+ (trivial name biochanin A; product: hydrated at 2 position or ring A of isoflavone) [Schlieper 1987]; biochanin A + NADPH + H+ <=> dihydrobiochanin A + NADP+ [Schlieper 1987]
Cofactors in Fusarium solani-melongenae: NADPH [Schlieper 1990]; NADPH (30% of maximum activity with NADH) [Schlieper 1987]
KM in Fusarium solani-melongenae: 0.043 mM for Biochanin A [Schlieper 1987]; 0.19 mM for NADPH [Schlieper 1987]
Specific activity in Fusarium solani-melongenae: 0.355 µmol/min/mg [Schlieper 1987]
Localisation in Fusarium solani-melongenae: soluble [Schlieper 1987]
Subunits in Fusarium solani-melongenae: dimer (2 * 43000-44000, SDS-PAGE) [Schlieper 1987]
Molecular weight in Fusarium solani-melongenae: 87000-88000 Da (gel filtration) [Schlieper 1987]
pH optimum in Fusarium solani-melongenae: 7.5 [Schlieper 1987]
pH range in Fusarium solani-melongenae: 5-8 [Schlieper 1987]
Temperature optimum in Fusarium solani-melongenae: 30-35 °C [Schlieper 1987]
Thermal stability in Fusarium solani-melongenae: 40 °C (inactivation above) [Schlieper 1987]
Storage in Fusarium solani-melongenae: -25°C, 20% v/v glycerol, with NADPH, but unstable with NADP+ [Schlieper 1987]

References:
[Schlieper 1990] Schlieper, D.; Tiemann, K.; Barz, W. Stereospecificity of hydrogen transfer by fungal and plant NADPH:isoflavone oxidoreductases (1990), Phytochemistry, 29, 1519-1524.
[Schlieper 1987] Schlieper, D.; Barz, W. NADPH:biochanin A oxidoreductase from the fungus Fusarium javanicum (1987), Phytochemistry, 26, 2495-2498.